Curated chemical-gene interactions, Comparative Toxicogenomics Database
Organism: Rattus norvegicus

Effects on cell and tissue processes:
- the compound results in decreased excitatory postsynaptic potential, in Hippocampus (PMID 12076316)

Compound: BIA 2-024 (MeSH C416836)
